Automatic matches of the figure's words to Homo sapiens gene names (unchecked): RET, PDGFRA, KIT, MTOR, FLT3

Caption: Mechanism of action of cabozantinib, lenvatinib, and buparlisib in cancer. The three KIs discussed were the most frequently studied in the last 5 years in monotherapy or in combination with other cytotoxic agents to treat patients afflicted with solid tumors. Cabozantinib and lenvatinib are multiple kinases inhibitors and have their inhibitory activity established in several families of KRs. Both KIs inhibit kinase activity through binding to ATP pockets reversibly and competitively, thus stopping downstream activation pathways. Otherwise, buparlisib inhibits the downstream enzyme phosphoinositide 3-kinase (PI3K) inhibiting PI3K/AKT/mTOR pathway and decreasing intracellular calcium concentration. The inhibitory activity of KI culminates in decreasing in malignant proliferative phenotype, as well as inhibits migratory profile and cancer survival. Created with BioRender.com.
Paper: Solid Tumors and Kinase Inhibition: Management and Therapy Efficacy Evolution. Flávia Melo Cunha de Pinho Pessoa, et al. Int J Mol Sci. 2022 Apr;23(7):3830. PMC8998551, F4
Pathway figure: Solid Tumors and Kinase Inhibition: Management and Therapy Efficacy Evolution
